Organism: Pseudomonas savastanoi pv. phaseolicola (strain 1448A / Race 6) (Pseudomonas syringae pv. phaseolicola (strain 1448A / Race 6))

Member: Coenzyme PQQ synthesis protein A, gene pqqA (PSPPH_4704), UniProt Q48CT7
  Function: Required for coenzyme pyrroloquinoline quinone (PQQ) biosynthesis. PQQ is probably formed by cross-linking a specific glutamate to a specific tyrosine residue and excising these residues from the peptide.
  Evidence for the pathway: by sequence model
Member: Coenzyme PQQ synthesis protein B, gene pqqB (PSPPH_4705), UniProt Q48CT6
  Function: May be involved in the transport of PQQ or its precursor to the periplasm.
  Evidence for the pathway: by sequence model
Member: Pyrroloquinoline-quinone synthase, gene pqqC (PSPPH_4706), UniProt Q48CT5, EC 1.3.3.11
  6-(2-amino-2-carboxyethyl)-7,8-dioxo-1,2,3,4,7,8-hexahydroquinoline-2,4-dicarboxylate + 3 O2 = pyrroloquinoline quinone + 2 H2O2 + 2 H2O + H(+) [RHEA:10692]
  Evidence for the pathway: by sequence model
Member: PqqA binding protein, gene pqqD (PSPPH_4707), UniProt Q48CT4
  Function: Functions as a PqqA binding protein and presents PqqA to PqqE, in the pyrroloquinoline quinone (PQQ) biosynthetic pathway.
  Evidence for the pathway: by sequence model
Member: PqqA peptide cyclase, gene pqqE (PSPPH_4708), UniProt Q48CT3, EC 1.21.98.4
  [PQQ precursor protein] + S-adenosyl-L-methionine = E-Y cross-linked-[PQQ precursor protein] + 5'-deoxyadenosine + L-methionine + H(+) [RHEA:56836]
  Cofactors: [4Fe-4S] cluster
  Function: Catalyzes the cross-linking of a glutamate residue and a tyrosine residue in the PqqA protein as part of the biosynthesis of pyrroloquinoline quinone (PQQ).
  Evidence for the pathway: by sequence model

Pathway: pyrroloquinoline quinone biosynthesis (cofactor biosynthesis) in Pseudomonas savastanoi pv. phaseolicola (strain 1448A / Race 6) (Pseudomonas syringae pv. phaseolicola (strain 1448A / Race 6)).
